A compound

Reactions:
  7-O-Methylluteone + NADPH + H+ + Oxygen <=> this compound + NADP+ + H2O (R05741, EC 1.14.99.34)

The compound described above: Dihydrofurano derivative
KEGG compound C07291

Comment:
  Generic compound in reaction hierarchy

Cross-references:
  PubChem: 9500
